# 1D-myo-inositol-3-phosphate lyase (isomerizing)
KEGG reaction R07324

## Equation
D-Glucose 6-phosphate <=> 1D-myo-Inositol 3-phosphate

## Compounds
D-Glucose 6-phosphate (C00092, C6H13O9P)
1D-myo-Inositol 3-phosphate (C04006, C6H13O9P)

## Substrate-product pairs
D-Glucose 6-phosphate / 1D-myo-Inositol 3-phosphate (RC01804)

## Pathways
Streptomycin biosynthesis (map00521)
Inositol phosphate metabolism (map00562)
Metabolic pathways (map01100)
Biosynthesis of secondary metabolites (map01110)

## Enzymes
inositol-3-phosphate synthase (EC 5.5.1.4)

## Orthologs
myo-inositol-1-phosphate synthase (INO1, ISYNA1, K01858): human ISYNA1; budding yeast INO1; Arabidopsis MIPS2, MIPS1, MIPS3

## Cross-references
RHEA: 10719
